Evolution of a fatty acyl–CoA elongase underlies desert adaptation in Drosophila. PMID:37647401. (D.mel)
Organism: Drosophila melanogaster
Type: Gene Ontology causal activity model
Gene products: mElo

Activities:
1. fatty acid elongase activity, enabled by mElo [PMID 37647401]
   part of: fatty acid elongation (part of very long-chain fatty acid biosynthetic process (part of cuticle development)) [PMID 37647401]